5 reactions in ModelSEED biochemistry, ordered through shared intermediates.

1. rxn02332 | Lactose 6-phosphate 6-phosphogalactohydrolase | H2O + Lactose-6-phosphate <=> beta-D-Glucose + 6-Phospho-D-galactose | EC 3.2.1.85; dG'0 -2.5 +/- 0.8 kcal/mol (eQuilibrator)
2. rxn02318 | D-Galactose 6-phosphate ketol-isomerase | 6-Phospho-D-galactose <=> D-Tagatose 6-phosphate | EC 5.3.1.26; dG'0 0.7 +/- 0.3 kcal/mol (openTECR)
3. rxn02314 | ATP:D-tagatose-6-phosphate 1-phosphotransferase | ATP + D-Tagatose 6-phosphate <=> ADP + H+ + D-Tagatose 1,6-biphosphate | EC 2.7.1.11, 2.7.1.144, 2.7.1.56; dG'0 -4.7 +/- 0.7 kcal/mol (openTECR)
4. rxn00787 | D-tagatose 1,6-bisphosphate D-glyceraldehyde-3-phosphate-lyase (glycerone-phosphate-forming) | D-Tagatose 1,6-biphosphate <=> Glycerone-phosphate + Glyceraldehyde3-phosphate | EC 4.1.2.40; dG'0 5.6 +/- 0.5 kcal/mol (openTECR)
5. rxn10852 | 6-phospho-beta-galactosidase | H2O + Lactose-6-phosphate <=> D-Glucose + 6-Phospho-D-galactose | EC 3.2.1.85; dG'0 -3.3 +/- 1.6 kcal/mol (dGPredictor)

Name of this MetaCyc pathway: lactose and galactose degradation I
Classes: Lactose Degradation; Galactose Degradation; Sugar Degradation; Carbohydrate Degradation; Degradation/Utilization/Assimilation